Organism: Mus musculus
Source: miRTarBase
Content: experimentally tested microRNA to target interactions; genes are those of the organism named

Repressed targets with strong evidence (2):
- Grb10 (growth factor receptor bound protein 10): Immunoblot, Luciferase reporter assay, qRT-PCR; PMID 26941017
- Egr2 (early growth response 2): Immunoblot, Luciferase reporter assay, qRT-PCR; PMID 26941017

Weak evidence from HITS-CLIP, PMID 21258322 (7):
- Csf1 (colony stimulating factor 1 (macrophage))
- Gdpgp1 (GDP-D-glucose phosphorylase 1)
- Champ1 (chromosome alignment maintaining phosphoprotein 1)
- Tmem38b (transmembrane protein 38B)
- Dusp11 (dual specificity phosphatase 11 (RNA/RNP complex 1-interacting))
- Gng2 (guanine nucleotide binding protein (G protein), gamma 2)
- Dpm1 (dolichyl-phosphate mannosyltransferase subunit 1, catalytic)

Weak evidence from HITS-CLIP, PMID 23142080 (1):
Prf1

Weak evidence from HITS-CLIP, PMID 25083871 (3):
- Kif3a (kinesin family member 3A)
- Pgpep1 (pyroglutamyl-peptidase I)
- Hapln4 (hyaluronan and proteoglycan link protein 4)

microRNA: mmu-miR-504-5p
